Lipopolysaccharide biosynthesis in Dichelobacter nodosus (strain VCS1703A)

Class: Bacterial outer membrane biogenesis

Member: 2-dehydro-3-deoxyphosphooctonate aldolase, gene kdsA (DNO_0361), UniProt A5EW23, EC 2.5.1.55
  D-arabinose 5-phosphate + phosphoenolpyruvate + H2O = 3-deoxy-alpha-D-manno-2-octulosonate-8-phosphate + phosphate [RHEA:14053]
  Location: Cytoplasm
  Evidence for the pathway: by sequence model
Member: 3-deoxy-manno-octulosonate cytidylyltransferase, gene kdsB (DNO_0304), UniProt A5EW69, EC 2.7.7.38
  3-deoxy-alpha-D-manno-oct-2-ulosonate + CTP = CMP-3-deoxy-beta-D-manno-octulosonate + diphosphate [RHEA:23448]
  Location: Cytoplasm
  Function: Activates KDO (a required 8-carbon sugar) for incorporation into bacterial lipopolysaccharide in Gram-negative bacteria.
  Evidence for the pathway: by sequence model
